Adenosylcobalamin biosynthesis in Shewanella piezotolerans (strain WP3 / JCM 13877)

Class: Cofactor biosynthesis

Sub-pathway: adenosylcobalamin from cob(II)yrinate a,c-diamide
Step 7 of 7: Adenosylcobinamide-GDP ribazoletransferase, gene cobS (swp_0997), UniProt B8CJ38, EC 2.7.8.26
  alpha-ribazole + adenosylcob(III)inamide-GDP = adenosylcob(III)alamin + GMP + H(+) [RHEA:16049]
  alpha-ribazole 5'-phosphate + adenosylcob(III)inamide-GDP = adenosylcob(III)alamin 5'-phosphate + GMP + H(+) [RHEA:23560]
  Cofactors: Mg(2+)
  Location: Cell inner membrane; Multi-pass membrane protein
  Evidence for the pathway: by sequence model
